EC 3.4.22.37: gingipain R (BRENDA) (part 2 of 6)
Natural substrates and products in Porphyromonas gingivalis: gingipains are involved in bacterial adherence to host cells, RgpA binds to adhesin via its adhesin binding domain. Peptide A44 derived from the adhesin domain of RgpA plays a role in binding of Porphyromonas gingivalis to HEP-2 epithelial cells via cell surface receptors, e.g. clathrin, nocodazole and paclitaxel, which disrupt microtubule formation, block the interaction, while genistein does not [Boisvert 2008]; HRgpA-mediated downregulation and RgpB-mediated upregulation of production of interleukin-8, occurs through protease-activated receptors, PAR-1 and PAR-2, signalling, RgpB-mediated upregulation of IL-8 production occurs through nuclear factor-kappa B, which does not affect HRgpA-mediated downregulation, overview. Gingipains preferentially suppress IL-8, resulting in attenuation of the cellular recognition of bacteria, and as a consequence, sustain chronic inflammation [Uehara 2008b]; gingipains are key virulence determinants of Porphyromonas gingivalis and play a crucial role in pathogenicity [Bania 2008]; additional information; comment, then products: gingipains reduce cyclin expression and cause early G1 arrest, leading to the inhibition of cellular proliferation in murine ST2 osteoblastic/stromal cells, overview (not stated) [Kato 2008]; interleukin-1beta + H2O -> ? (biological inactivation and degradation, low activity, cytokine degradation is mainly the result of Lys-gingipain, EC 3.4.22.47) [Stathopoulou 2009a]; interleukin-6 + H2O -> ? (biological inactivation and degradation) [Stathopoulou 2009a]; interleukin-8 + H2O -> ? (biological inactivation and degradation) [Stathopoulou 2009a]; extracellular gingipain protease activities cause a lack of secondary cytokine response in human cells after challenge with live Porphyromonas gingivalis [Stathopoulou 2009a]; elafin + H2O -> ? (all three gingipains have the ability to degrade elafin (endogenous inhibitor secreted by epithelial cells)) [Kantyka 2009]; elafin + H2O -> ? (all three gingipains have the ability to degrade elafin (endogenous inhibitor secreted by epithelial cells) with RgpB being far more efficient than other gingipains. RgpB efficiently inactivates the inhibitory activity of elafin at subnanomolar concentrations through proteolysis limited to the Arg22-Cys23 peptide bond within the surface loop harboring the inhibitor active site) [Kantyka 2009]; transferring receptor + H2O -> ? (Rgp is responsible for transferring receptor degradation) [Furuta 2009]
Natural substrates and products in Porphyromonas gingivalis: protease-activated receptor-1 + H2O -> ? (specific substrate for Arg-gingipain) [Giacaman 2009]; Glycophorin A + H2O -> ? [Li 2010]; Fibronectin + H2O -> ? (the enzyme isoforms HRgpA and RgpB effectively destroy the cell-binding domain of fibronectin) [Ruggiero 2013]; CXCL8 + H2O -> ? [Jayaprakash 2014]; histatin 5 + H2O -> ? [Chen 2013]; Muc2 + H2O -> ? [van der Post 2013]
Substrates and products in Porphyromonas gingivalis: benzoyl-Arg 4-nitroanilide + H2O -> benzoyl-Arg + 4-nitroaniline [Chen 1992]; Benzoyl-Ile-Glu-(gamma-ornithyl)-Gly-Arg 4-nitroanilide + H2O -> ? [Chen 1992]; D-Ile-Pro-Arg 4-nitroanilide + H2O -> ? [Chen 1992]; D-Phe-Pip-Arg 4-nitroanilide + H2O -> ? [Chen 1992]; Insulin B-chain + H2O -> ? (specific cleavage of Arg-+-) [Chen 1992]; Mellitin + H2O -> ? (specific cleavage of Arg-+-) [Chen 1992]; hydrolysis of synthetic chromogenic substrates with arginine in the P1 position [Bedi 1994]; benzoyl-L-arginine-4-nitroanilide + H2O -> benzoyl-L-arginine + 4-nitroaniline [Fujimura 1998, Andrian 2006, Inomata 2009]; benzoyl-Phe-Val-Arg-4-nitroanilide + H2O -> benzoyl-Phe-Val-Arg + 4-nitroaniline [Fujimura 1998]; benzoyl-Pro-Phe-Arg-4-nitroanilide + H2O -> benzoyl-Pro-Phe-Arg + 4-nitroaniline [Fujimura 1998]; benzoyl-Val-Gly-Arg-4-nitroanilide + H2O -> benzoyl-Val-Gly-Arg + 4-nitroaniline [Fujimura 1998]; butoxy-carbonyl-O-benzyl-Ser-Gly-Arg-4-nitroanilide + H2O -> butoxy-carbonyl-O-benzyl-Ser-Gly-Arg + 4-nitroaniline (best sythetic substrate) [Fujimura 1998]; butoxy-carbonyl-Val-Leu-Gly-Arg-4-nitroanilide + H2O -> butoxy-carbonyl-Val-Leu-Gly-Arg + 4-nitroaniline [Fujimura 1998]; haemoglobin + H2O -> ? (complete digestion, enzyme form RGP-B shows high activity, not RGP-A, human substrate) [Fujimura 1998]; no activity of both enzyme forms with toluenesulfonyl-glycyl-L-prolyl-L-lysine-4-nitroanilide, Val-Leu-Lys-4-nitroanilide, benzoyl-Lys-4-nitroanilide, succinyl-Ala-Ala-Pro-Phe-4-nitroanilide, glutaryl-Phe-4-nitroanilide, benzoyl-Tyr-4-nitroanilide, and Lys-4-nitroanilide, activity with chromogenic synthetic substrates is limited to those with arginine in the P1-position [Fujimura 1998]; toluenesulfonyl-glycyl-L-prolyl-L-arginine-4-nitroanilide + H2O -> toluenesulfonyl-glycyl-L-prolyl-L-arginine + 4-nitroaniline [Fujimura 1998]; alpha chains of haptoglobin + H2O -> ? (low activity, hemoglobin protects) [Sroka 2001]; hemopexin + H2O -> hemin + ? (product: products of 23 kDa and 47 kDa) [Sroka 2001]; N-benzoyl-L-arginine-4-nitroanilide + H2O -> N-benzoyl-L-arginine + 4-nitroaniline [Sroka 2001]; transferrin + H2O -> hemin + ? [Sroka 2001]; fibrinogen A alpha-chain + H2O -> 28 kDa fragment + ? (major cleavage site at position 22, all isoforms; product: the 28 kDa fragment is the major product of isoform HRgpA) [Ally 2003]; fibrinogen B beta-chain + H2O -> ? (high activity of isoform HRgpA, which performs cleavage at 2 positions: 42 and 44) [Ally 2003]
Substrates and products in Porphyromonas gingivalis: substrate specificity for the C-terminal position next to the cleavage site of the different enzyme forms, overview [Ally 2003]; alpha-globin + H2O -> ? (absolutely specific cleavage of all Arg-Xaa peptides bonds, in presence of 4 M urea, because alpha-globin is not soluble at neutral pH) [Banbula 2001]; azocasein + H2O -> ? [Banbula 2001]; beta-globin + H2O -> ? (absolutely specific cleavage of all Arg-Xaa peptides bonds, in presence of 4 M urea, because beta-globin is not soluble at neutral pH) [Banbula 2001]; Lysozyme + H2O -> ? (absolutely specific cleavage of all Arg-Xaa peptides bonds) [Banbula 2001]; ribonuclease A + H2O -> ? (absolutely specific cleavage of all Arg-Xaa peptides bonds) [Banbula 2001]; Gelatin + H2O -> ? (purified isozymes) [Houle 2003]; alpha1-Antichymotrypsin + H2O -> ? (inactivation of the substrate) [Potempa 1998]; azocasein + H2O -> ? (synthetic chromogenic substrate) [Potempa 1998]; benzoyl-L-arginine-4-nitroanilide + H2O -> benzoyl-L-arginine + 4-nitroaniline (synthetic fluorogenic substrate) [Potempa 1998]; denatured alpha1-proteinase inhibitor + H2O -> ? [Potempa 1998]; denatured type I collagen + H2O -> ? [Potempa 1998]; Leu-Tyr-Arg-4-nitroanilide + H2O -> Leu-Tyr-Arg + 4-nitroaniline (synthetic fluorogenic substrate) [Potempa 1998]; substrate specificity, no inactivation of native alpha1-proteinase inhibitor and native type I collagen [Potempa 1998]; tosyl-GPR-4-nitroanilide + H2O -> tosyl-GPR + 4-nitroaniline (other substrates with a Ps proline are very poor substrates, synthetic fluorogenic substrate) [Potempa 1998]; Z-Arg-Arg-4-nitroanilide + H2O -> Z-Arg-Arg + 4-nitroaniline (synthetic fluorogenic substrate) [Potempa 1998]; alpha-thrombin + H2O -> beta-thrombin B-1 and B-2 chains (HRgpA and RgpB, cleavage of peptide bond R383-N394) [Imamura 2001]; beta-thrombin B-2 chain + H2O -> ? (HRgpA and RgpB, substrate inactivation and degradation) [Imamura 2001]; prothrombin + H2O -> alpha-thrombin + 2 peptide fragments (major cleavage sites of HRgpA are R271-T272, R320-I321, and R155-S156, activation of human substrate, HRgpA possesses adhesion domains and is about 20fold more active than the single chain RgpB; product: high amount od alpha-thrombin) [Imamura 2001]; prothrombin + H2O -> alpha-thrombin + prethrombin 1 + prethrombin 2 + 1 peptide fragments (major cleavage sites of RgpB are R155-S156 and R271-T272, while the peptide bond R320-I321 is not efficiently cleaved resulting in about 20fold slower reaction, activation of human substrate, less active than HRgpA; product: low amount of alpha-thrombin) [Imamura 2001]
Substrates and products in Porphyromonas gingivalis: N-alpha-benzoyl-DL-Arg-4-nitroanilide + H2O -> N-alpha-benzoyl-DL-Arg + 4-nitroaniline [Smalley 2004, Saiki 2010]; N-alpha-benzoyl-DL-Lys-4-nitroanilide + H2O -> N-alpha-benzoyl-DL-Lys + 4-nitroaniline [Smalley 2004]; Bz-L-Arg-4-nitroanilide + H2O -> Bz-L-Arg + 4-nitroaniline [Imamura 2004]; interferon gamma + H2O -> ? (degradation) [Imamura 2004]; interleukin 12 + H2O -> ? (degradation) [Imamura 2004]; the enzyme is specific for peptide substrate with Arg at P1 position, gingipain R performs autoprocessing and activation [Imamura 2004]; TNFalpha + H2O -> ? (degradation) [Imamura 2004]; TNFalpha + H2O -> ? (degradation, high activity with HRgpA, moderate activity with RgpB) [Mezyk-Kopec 2005]; Nalpha-benzoyl-D,L-Arg-4-nitroanilide + H2O -> Nalpha-benzoyl-D,L-Arg + 4-nitroaniline [Rangarajan 2005]; Nalpha-benzoyl-L-Arg-4-nitroanilide + H2O -> Nalpha-benzoyl-L-Arg + 4-nitroaniline [Rangarajan 2005, Skottrup 2011, Toh 2011, Dashper 2012]; human protease-activated receptor PAR-1 + H2O -> ? [Uehara 2005]; human protease-activated receptor PAR-2 + H2O -> ? [Uehara 2005]; gingipains are cysteine proteinases cleaving a broad range of in-host proteins [Uehara 2005]; role of the Sn binding pocket, molecular basis for substrate specificity, overview [Bialas 2006]; N-p-tosyl-Gly-Pro-Arg-4-nitroanilide + H2O -> N-p-tosyl-Gly-Pro-Arg + 4-nitroaniline [Bialas 2006]; gingipains are cysteine proteinases [Kishimoto 2006]; RgpA-Hgp polyprotein + H2O -> ? (processing of the precursor by Rgp) [Naito 2006]; benzoyl-Arg-4-nitroanilide + H2O -> benzoyl-Arg + 4-nitroaniline [Cronan 2006]; oxyhaemoglobin + H2O -> methaemoglobin + ? (data indicate direct product formation without the occurrence of intermediates) [Smalley 2007]; secretory leucocyte protease inhibitor + H2O -> ? (recombinant protein, reaction catalyzed by RgpA and RgpB) [Into 2006]; t-butyloxycarbonyl-L-leucylglycyl-L-arginine-4-metylcoumaryl-7-amide + H2O -> ? [Kato 2007]; N-alpha-benzoyl-D,L-arginine-4-nitroanilide + H2O -> N-alpha-benzoyl-L-arginine + 4-nitroaniline [Sheets 2006]; N-cadherin + H2O -> ? (in BCAEC cells, cleavage by HRgpA but not RgpB) [Sheets 2006]; VE-cadherin + H2O -> ? (in BCAEC cells, especially HRgpA) [Sheets 2006]; N-alpha-benzoyl-L-arginine-4-nitroanilide + H2O -> N-alpha-benzoyl-L-arginine + 4-nitroaniline [Seers 2006, Saiki 2007]; RgpA and RgpB cleave proteins after arginine residues [Boisvert 2008]; N-alpha-benzoyl-DL-arginine 4-nitroanilide + H2O -> N-alpha-benzoyl-DL-arginine + 4-nitroaniline [Bania 2008]
Substrates and products in Porphyromonas gingivalis: gingipains reduce cyclin expression and cause early G1 arrest, leading to the inhibition of cellular proliferation in murine ST2 osteoblastic/stromal cells, overview; products: (not stated) [Kato 2008]; interleukin-1beta + H2O -> ? (low activity) [Stathopoulou 2009a]; interleukin-6 + H2O -> ? [Stathopoulou 2009a]; interleukin-8 + H2O -> ? [Stathopoulou 2009a]; N-alpha-benzoyl-DL-arginine-4-nitroanilide + H2O -> N-alpha-benzoyl-DL-arginine + 4-nitroaniline [Stathopoulou 2009a, Kataoka 2014, Chen 2013, Nakayama 2015, Froehlich 2013, Haraguchi 2014, Palm 2015]; CBZ-Phe-Arg-4-methyl-coumaryl-7-amide + H2O -> CBZ-Phe-Arg + 7-amino-4-methylcoumarin [Taiyoji 2009]; MeoSuc-Ala-Ala-Pro-Val-4-nitroanilide + H2O -> ? [Kantyka 2009]; thrombomodulin + H2O -> ? (Lys-gingipain and Arg-gingipain cleave thrombomodulin in vitro) [Inomata 2009]; tosyl-Gly-L-Pro-L-Arg 4-nitroanilide + H2O -> tosyl-Gly-L-Pro-L-Arg 4-nitroaniline [Li 2010]; human beta-defensin 3 + H2O -> ? [Maisetta 2011]; oxyhaemoglobin + H2O -> ? [Smalley 2011]; Azocoll + H2O -> ? [Veillard 2013]; Nalpha-benzoyl-L-arginine 4-nitroanilide + H2O -> Nalpha-benzoyl-L-arginine + 4-nitroaniline [Veillard 2013]; Z-Arg-7-amido-4-methylcoumarin + H2O -> Z-Arg + 7-amino-4-methylcoumarin [Veillard 2013]; Z-Phe-Arg-7-amido-4-methylcoumarin + H2O -> Z-Phe-Arg + 7-amino-4-methylcoumarin [Taniguchi 2014, Taiyoji 2013]; AWTPTPTPLSTPSIIRTTGLRPYPSSVLI + H2O -> AWTPTPTPLSTPSIIR + TTGLRPYPSSVLI [van der Post 2013]; Nalpha-benzoyl-D,L-arginine 4 nitroanilide + H2O -> Nalpha-benzoyl-D,L-arginine + 4 nitroaniline [Cherian 2019]
Metals and ions in Porphyromonas gingivalis: Ca2+ (may play a role in enzyme catalysis) [Chen 1992]; enzyme forms are not affected by Mg2+ and Ca2+ [Fujimura 1998]; Ca2+ (stabilizes the activity) [Potempa 1998]; Ca2+ (activation of prothrombin cleavage in presence of phospholipids by HRgpA not RgpB) [Imamura 2001]; Ca2+ (stabilizes all forms of gingipain R, not necessary for activity) [Imamura 2004]; Zn2+ (enhances the inhibitory effect of chlorhexidine) [Cronan 2006]; Ca2+ (contains two calcium ions) [Pourhajibagher 2017]
Activators (+) in Porphyromonas gingivalis: thiol (activates) [Kirszbaum 1995]; cysteine (required for full amidolytic activity) [Chen 1992]; cysteine (active in presence of) [Bedi 1994]; 2-mercaptoethanol [Fujimura 1998]; cysteine [Fujimura 1998]; dithiothreitol [Fujimura 1998]; glycyl-glycine (activates only RGP-B) [Fujimura 1998]; L-cysteine (activates) [Sroka 2001, Banbula 2001]; human serum minimal medium induces enzyme expression [Sroka 2001]; dithiothreitol (activates) [Banbula 2001]; enzyme activity and cleavage pattern are not affected by 0.1% SDS, 1% Triton X-100, or 1% octyl- and decylpyranoside [Banbula 2001]; Urea (3fold activation at 6 M, probably due to unfolding of the substrate azocasein, which enhances the enzymes sensitivity for proteolytic cleavage) [Banbula 2001]; glycyl-glycine (increases the substrate hydrolysis, increases Km and kcat value) [Krauser 2002]; 2-mercaptoethanol (weak activation, a concentration above 100 mM is required) [Potempa 1998]; cysteamine (activates, best above 5 mM) [Potempa 1998]; cysteine (10 mM, most effective reducing agent for activation of the enzyme, denaturation occurs at higher concentration above 5 mM) [Potempa 1998]; dithiothreitol (weak activation, a concentration above 100 mM is required) [Potempa 1998]; glutathione (activates, best above 5 mM) [Potempa 1998]; glycyl-glycine (stimulates the amidolytic activity and limited proteolysis, but destabilizes the enzyme) [Potempa 1998]; glycyl-glycine (stimulates the amidolytic activity and limited proteolysis, but destabilizes the isozymes) [Potempa 1998]; Phospholipids (activation of prothrombin cleavage in presence of Ca2+ by HRgpA not RgpB, 1.5fold at 0.04 mg/ml) [Imamura 2001]; glycylglycine (stimulates depending on the substrate) [Imamura 2004]; cysteine (activates) [Bialas 2006]; gingipains stimulate interleukin-8 secretion from human THP-1 cells, which is completely inhibited by proteinase inhibitors of gingipain and is increased in the presence of pathogen-associated molecular patterns, PAMPs, overview. Synergistic effects of gingipains and, synthetic TLR or NOD ligands on secretion of proinflammatory cytokines in cultured human peripheral blood mononuclear cellshuman peripheral blood mononuclear cells [Uehara 2008a]; cysteine (gingipains are activated by diluting to 10 mM in 0.2 M HEPES, pH 8.0, 5 mM CaCl2 and 10 mM cysteine, and incubation at 37°C for 10 min) [Uehara 2008b]; activation of gingipain R by incubation for 10 min in 200 mM Tris-HCl buffer, pH 7.6, containing 50 mM Gly-Gly, 10 mM CaCl2 and 10 mM Cys-HCl [Bania 2008]
Activators (+) in Porphyromonas gingivalis: L-cysteine [Li 2010]
Inhibitors (-) in Porphyromonas gingivalis: EDTA [Kirszbaum 1995, Imamura 2004, Bania 2008]; EDTA (completely reversed by addition of excess Ca2+) [Chen 1992]; EGTA (completely reversed by addition of excess Ca2+) [Chen 1992]; iodoacetamide [Chen 1992, Bania 2008]; iodoacetic acid [Chen 1992]; resistant to inhibition by proteinase inhibitors in human plasma [Chen 1992]; N-Chlorosuccinimide [Chen 1992]; NEM [Chen 1992]; p-aminobenzamidine [Chen 1992]; tosyl-L-Lys chloromethyl ketone (i.e. TLCK) [Chen 1992]; tosyl-L-Phe chloromethyl ketone (i.e. TPCK) [Chen 1992]; ZnCl2 [Chen 1992]; antipain (both enzyme forms) [Fujimura 1998]; EDTA (both enzyme forms) [Fujimura 1998]; L-trans-epoxy-succinylleucylamido-(4-guanidino)butane (both enzyme forms) [Fujimura 1998]; leupeptin (both enzyme forms) [Fujimura 1998]; no inhibition by aprotinin, epsilon-aminocaproic acid and diisopropylfluorophosphate [Fujimura 1998]; N-ethylmaleimide (both enzyme forms) [Fujimura 1998]; p-hydroxymercuribenzoate (complete inhibition at 0.2 mM, both enzyme forms) [Fujimura 1998]; tosyl-L-lysine chloromethyl ketone (i.e. TLCK, both enzyme forms) [Fujimura 1998]; hemoglobin (prevents haptoglobin alpha-chain degradation in serum) [Sroka 2001]; enzyme activity and cleavage pattern are not affected by 0.1% SDS, 1% Triton X-100, 1% octyl- and decylpyranoside [Banbula 2001]; Collagen type I (fibronectin and type I collagen addition inhibited the disruptive activity of the enzyme in human fibroblasts) [Baba 2001]; fibronectin (fibronectin and type I collagen addition inhibited the disruptive activity of the enzyme in human fibroblasts) [Baba 2001]; leupeptin [Baba 2001, Imamura 2004, Mezyk-Kopec 2005, Smalley 2007, Into 2006, Kato 2007, Bania 2008, Maisetta 2011]; benzamidine [Krauser 2002, Froehlich 2013]; benzamidine derivatives (overview, derivatives with an urea moiety linking the 2 aromatic rings, and derivatives with a less polar ether linker, the latter being less efficient inhibitors) [Krauser 2002]; bis-benzamidine with urea linker (best inhibitor) [Krauser 2002]; Zn2+ (complete inhibition of both enzyme forms at 6.7 mM, increases inhibitory effect of benzamidine derivatives 2-3fold, lowers Ki-values, binding mechanism) [Krauser 2002]; D-Phe-Phe-Arg-chloromethylketone (fast acting, irreversible alkylating inhibitor) [Eichinger 1999, Banbula 1998]; Chlorhexidine (strong inhibition) [Houle 2003]; doxycycline (strong inhibition) [Houle 2003]; leupeptin (strong inhibition) [Houle 2003]; no or nearly no inhibition by cathepsin B inhibior II, metronidazole, peicillin G, and erythromycin [Houle 2003]

References:
[Kirszbaum 1995] Kirszbaum, L.; Sotiropoulos, C.; Jackson, C.; Cleal, S.; Slakeski, N.; Reynolds, E.C. Complete nucleotide sequence of a gene prtR of Porphyromonas gingivalis W50 encoding a 132 kDa protein that contains an arginine-specific thiol endopeptidase domain and a haemagglutinin domain (1995), Biochem. Biophys. Res. Commun., 207, 424-431.
[Chen 1992] Chen, Z.; Potempa, J.; Polanowski, A.; Wikstrom, M.; Travis, J. Purification and characterization of a 50-kDa cysteine proteinase (gingipain) from Porphyromonas gingivalis (1992), J. Biol. Chem., 267, 18896-18901.
[Bedi 1994] Bedi, G.S. Purification and characterization of lysine- and arginine-specific gingivain proteases from Porphyromonas gingivalis (1994), Prep. Biochem., 24, 251-261.
[Fujimura 1998] Fujimura, S.; Hirai, K.; Shibata, Y.; Nakayama, K.; Nakamura, T. Comparative properties of envelope-associated arginine-gingipains and lysine-gingipain of Porphyromonas gingivalis (1998), FEMS Microbiol. Lett., 163, 173-179.
[Sroka 2001] Sroka, A.; Sztukowska, M.; Potempa, J.; Travis, J.; Genco, C.A. Degradation of host heme proteins by lysine- and arginine-specific cysteine proteinases (gingipains) of Porphyromonas gingivalis (2001), J. Bacteriol., 183, 5609-5616.
[Ally 2003] Ally, N.; Whisstock, J.C.; Sieprawska-Lupa, M.; Potempa, J.; Le Bonniec, B.F.; Travis, J.; Pike, R.N. Characterization of the specificity of arginine-specific gingipains from Porphyromonas gingivalis reveals active site differences between different forms of the enzymes (2003), Biochemistry, 42, 11693-11700.
[Banbula 2001] Banbula, A.; Mak, P.; Smoluch, M.; Travis, J.; Potempa, J. Arginine-specific cysteine proteinase from Porphyromonas gingivalis as a convenient tool in protein chemistry (2001), Biol. Chem., 382, 1399-1404.
[Baba 2001] Baba, A.; Abe, N.; Kadowaki, T.; Nakanishi, H.; Ohishi, M.; Asao, T.; Yamamoto, K. Arg-gingipain is responsible for the degradation of cell adhesion molecules of human gingival fibroblasts and their death induced by Porphyromonas gingivalis (2001), Biol. Chem., 382, 817-824.
[Krauser 2002] Krauser, A.; Potempa, J.; Travis, J.; Powers, J.C. Inhibition f arginie gingipains (RgpB and HRgpA) with benzamidine inhibitors: zinc increases inhibitory potency (2002), Biol. Chem., 383, 1193-1198.
[Eichinger 1999] Eichinger, A.; Beisel, H.G.; Jacob, U.; Huber, R.; Medrano, F.J.; Banbula, A.; Potempa, J.; Travis, J.; Bode, W. Crystal structure of gingipain R: an Arg-specific bacterial cysteine proteinase with caspase-like fold (1999), EMBO J., 18, 5453-5462.
[Houle 2003] Houle, M.A.; Grenier, D.; Plamodon, P.; Nakayama, K. The collagenase activity of Porphyromonas gingivalis is due to Arg-gingipain (2003), FEMS Microbiol. Lett., 221, 181-185.
[Potempa 1998] Potempa, J.; Mikolajczyk-Pawlinska, J.; Brassell, D.; Nelson, D.; Thogersen, I.B.; Enghild, J.J.; Travis, J. Comparative properties of two cysteine proteinases (gingipains R), the products of two related but individual genes of Porphyromonas gingivalis (1998), J. Biol. Chem., 273, 21648-21657.
[Imamura 2001] Imamura, T.; Banbula, A.; Pereira, P.J.B.; TRavis, J.; Potempa, J. Activation of human prothrombin by arginine-specific cysteine proteinases (gingipain R) from POrphyromonas gingivalis (2001), J. Biol. Chem., 276, 18984-18991.
[Banbula 1998] Banbula, A.; Potempa, J.; Travis, J.; Bode, W.; Medrano, F.J. Crystallization and preliminary X-ray diffraction analysis of gingipain R2 from Porphyromonas gingivalis in complex with H-D-Phe-Phe-Arg-chloromethylketone (1998), Protein Sci., 7, 1259-1261.
[Smalley 2004] Smalley, J.W.; Thomas, M.F.; Birss, A.J.; Withnall, R.; Silver, J. A combination of both arginine- and lysine-specific gingipain activity of Porphyromonas gingivalis is necessary for the generation of the micro-oxo bishaem-containing pigment from haemoglobin (2004), Biochem. J., 379, 833-840.
[Imamura 2004] Imamura, T.; Potempa, J.; Travis, J. Gingipain R (2004), Handbook of Proteolytic Enzymes (Barrett, A. J. ; Rawlings, N. D. ; Woessner, J. F. ; eds. ), 2, 1319-1328.
[Mezyk-Kopec 2005] Mezyk-Kopec, R.; Bzowska, M.; Potempa, J.; Bzowska, M.; Jura, N.; Sroka, A.; Black, R.A.; Bereta, J. Inactivation of membrane tumor necrosis factor alpha by gingipains from Porphyromonas gingivalis (2005), Infect. Immun., 73, 1506-1514.
[Rangarajan 2005] Rangarajan, M.; Hashim, A.; Aduse-Opoku, J.; Paramonov, N.; Hounsell, E.F.; Curtis, M.A. Expression of Arg-gingipain RgpB is required for correct glycosylation and stability of monomeric Arg-gingipain RgpA from Porphyromonas gingivalis W50 (2005), Infect. Immun., 73, 4864-4878.
[Uehara 2005] Uehara, A.; Muramoto, K.; Imamura, T.; Nakayama, K.; Potempa, J.; Travis, J.; Sugawara, S.; Takada, H. Arginine-specific gingipains from Porphyromonas gingivalis stimulate production of hepatocyte growth factor (scatter factor) through protease-activated receptors in human gingival fibroblasts in culture (2005), J. Immunol., 175, 6076-6084.
[Bialas 2006] Bialas, A.; Grembecka, J.; Krowarsch, D.; Otlewski, J.; Potempa, J.; Mucha, A. Exploring the Sn binding pockets in gingipains by newly developed inhibitors: structure-based design, chemistry, and activity (2006), J. Med. Chem., 49, 1744-1753.
[Kishimoto 2006] Kishimoto, M.; Yoshimura, A.; Naito, M.; Okamoto, K.; Yamamoto, K.; Golenbock, D.T.; Hara, Y.; Nakayama, K. Gingipains inactivate a cell surface ligand on Porphyromonas gingivalis that induces TLR2-and TLR4-independent signaling (2006), Microbiol. Immunol., 50, 315-325.
[Naito 2006] Naito, M.; Sakai, E.; Shi, Y.; Ideguchi, H.; Shoji, M.; Ohara, N.; Yamamoto, K.; Nakayama, K. Porphyromonas gingivalis-induced platelet aggregation in plasma depends on Hgp44 adhesin but not Rgp proteinase (2006), Mol. Microbiol., 59, 152-167.
[Cronan 2006] Cronan, C.A.; Potempa, J.; Travis, J.; Mayo, J.A. Inhibition of Porphyromonas gingivalis proteinases (gingipains) by chlorhexidine: synergistic effect of Zn(II) (2006), Oral Microbiol. Immunol., 21, 212-217.
[Smalley 2007] Smalley, J.W.; Birss, A.J.; Szmigielski, B.; Potempa, J. Sequential action of R- and K-specific gingipains of Porphyromonas gingivalis in the generation of the haem-containing pigment from oxyhemoglobin (2007), Arch. Biochem. Biophys., 465, 44-49.
[Into 2006] Into, T.; Inomata, M.; Kanno, Y.; Matsuyama, T.; Machigashira, M.; Izumi, Y.; Imamura, T.; Nakashima, M.; Noguchi, T.; Matsushita, K. Arginine-specific gingipains from Porphyromonas gingivalis deprive protective functions of secretory leucocyte protease inhibitor in periodontal tissue (2006), Clin. Exp. Immunol., 145, 545-554.
[Kato 2007] Kato, T.; Tsuda, T.; Omori, H.; Kato, T.; Yoshimori, T.; Amano, A. Maturation of fimbria precursor protein by exogenous gingipains in Porphyromonas gingivalis gingipain-null mutant (2007), FEMS Microbiol. Lett., 273, 96-102.
[Sheets 2006] Sheets, S.M.; Potempa, J.; Travis, J.; Fletcher, H.M.; Casiano, C.A. Gingipains from Porphyromonas gingivalis W83 synergistically disrupt endothelial cell adhesion and can induce caspase-independent apoptosis (2006), Infect. Immun., 74, 5667-5678.
[Seers 2006] Seers, C.A.; Slakeski, N.; Veith, P.D.; Nikolof, T.; Chen, Y.Y.; Dashper, S.G.; Reynolds, E.C. The RgpB C-terminal domain has a role in attachment of RgpB to the outer membrane and belongs to a novel C-terminal-domain family found in Porphyromonas gingivalis (2006), J. Bacteriol., 188, 6376-6386.
[Saiki 2007] Saiki, K.; Konishi, K. Identification of a Porphyromonas gingivalis novel protein sov required for the secretion of gingipains (2007), Microbiol. Immunol., 51, 483-491.
[Andrian 2006] Andrian, E.; Grenier, D.; Rouabhia, M. Porphyromonas gingivalis gingipains mediate the shedding of syndecan-1 from the surface of gingival epithelial cells (2006), Oral Microbiol. Immunol., 21, 123-128.
[Uehara 2008a] Uehara, A.; Imamura, T.; Potempa, J.; Travis, J.; Takada, H. Gingipains from Porphyromonas gingivalis synergistically induce the production of proinflammatory cytokines through protease-activated receptors with Toll-like receptor and NOD1/2 ligands in human monocytic cells (2008), Cell. Microbiol., 10, 1181-1189.
[Boisvert 2008] Boisvert, H.; Duncan, M.J. Clathrin-dependent entry of a gingipain adhesin peptide and Porphyromonas gingivalis into host cells (2008), Cell. Microbiol., 10, 2538-2552.
[Uehara 2008b] Uehara, A.; Naito, M.; Imamura, T.; Potempa, J.; Travis, J.; Nakayama, K.; Takada, H. Dual regulation of interleukin-8 production in human oral epithelial cells upon stimulation with gingipains from Porphyromonas gingivalis (2008), J. Med. Microbiol., 57, 500-507.
[Bania 2008] Bania, J.; Kubiak, A.; Wojtachnio, K.; Polanowski, A. Pancreatic secretory trypsin inhibitor acts as an effective inhibitor of cysteine proteinases gingipains from Porphyromonas gingivalis (2008), J. Periodont. Res., 43, 232-236.
[Kato 2008] Kato, T.; Tsuda, T.; Inaba, H.; Kawai, S.; Okahashi, N.; Shibata, Y.; Abiko, Y.; Amano, A. Porphyromonas gingivalis gingipains cause G(1) arrest in osteoblastic/stromal cells (2008), Oral Microbiol. Immunol., 23, 158-164.
[Stathopoulou 2009a] Stathopoulou, P.G.; Benakanakere, M.R.; Galicia, J.C.; Kinane, D.F. The host cytokine response to Porphyromonas gingivalis is modified by gingipains (2009), Oral Microbiol. Immunol., 24, 11-17.
[Taiyoji 2009] Taiyoji, M.; Shitomi, Y.; Taniguchi, M.; Saitoh, E.; Ohtsubo, S. Identification of proteinaceous inhibitors of a cysteine proteinase (an Arg-specific gingipain) from Porphyromonas gingivalis in rice grain, using targeted-proteomics approaches (2009), J. Proteome Res., 8, 5165-5174.
[Kantyka 2009] Kantyka, T.; Latendorf, T.; Wiedow, O.; Bartels, J.; Glaeser, R.; Dubin, G.; Schroeder, J.M.; Potempa, J.; Meyer-Hoffert, U. Elafin is specifically inactivated by RgpB from Porphyromonas gingivalis by distinct proteolytic cleavage (2009), Biol. Chem., 390, 1313-1320.
[Saiki 2010] Saiki, K.; Konishi, K. The role of Sov protein in the secretion of gingipain protease virulence factors of Porphyromonas gingivalis (2010), FEMS Microbiol. Lett., 302, 166-174.
[Furuta 2009] Furuta, N.; Takeuchi, H.; Amano, A. Entry of Porphyromonas gingivalis outer membrane vesicles into epithelial cells causes cellular functional impairment (2009), Infect. Immun., 77, 4761-4770.
[Inomata 2009] Inomata, M.; Ishihara, Y.; Matsuyama, T.; Imamura, T.; Maruyama, I.; Noguchi, T.; Matsushita, K. Degradation of vascular endothelial thrombomodulin by arginine- and lysine-specific cysteine proteases from Porphyromonas gingivalis (2009), J. Periodontol., 80, 1511-1517.
[Giacaman 2009] Giacaman, R.A.; Asrani, A.C.; Ross, K.F.; Herzberg, M.C. Cleavage of protease-activated receptors on an immortalized oral epithelial cell line by Porphyromonas gingivalis gingipains (2009), Microbiology, 155, 3238-3246.
[Li 2010] Li, N.; Yun, P.; Nadkarni, M.; Ghadikolaee, N.; Nguyen, K.; Lee, M.; Hunter, N.; Collyer, C. Structure determination and analysis of a haemolytic gingipain adhesin domain from Porphyromonas gingivalis (2010), Mol. Microbiol., 76, 861-873.
[Skottrup 2011] Skottrup, P.D.; Leonard, P.; Kaczmarek, J.Z.; Veillard, F.; Enghild, J.J.; OKennedy, R.; Sroka, A.; Clausen, R.P.; Potempa, J.; Riise, E. Diagnostic evaluation of a nanobody with picomolar affinity toward the protease RgpB from Porphyromonas gingivalis (2011), Anal. Biochem., 415, 158-167.
[Toh 2011] Toh, E.C.; Dashper, S.G.; Huq, N.L.; Attard, T.J.; OBrien-Simpson, N.M.; Chen, Y.Y.; Cross, K.J.; Stanton, D.P.; Paolini, R.A.; Reynolds, E.C. Porphyromonas gingivalis cysteine proteinase inhibition by kappa-casein peptides (2011), Antimicrob. Agents Chemother., 55, 1155-1161.
[Dashper 2012] Dashper, S.G.; Pan, Y.; Veith, P.D.; Chen, Y.Y.; Toh, E.C.; Liu, S.W.; Cross, K.J.; Reynolds, E.C. Lactoferrin inhibits Porphyromonas gingivalis proteinases and has sustained biofilm inhibitory activity (2012), Antimicrob. Agents Chemother., 56, 1548-1556.
[Maisetta 2011] Maisetta, G.; Brancatisano, F.; Esin, S.; Campa, M.; Batoni, G. Gingipains produced by Porphyromonas gingivalis ATCC49417 degrade human-beta-defensin 3 and affect peptides antibacterial activity in vitro (2011), Peptides, 32, 1073-1077.
[Smalley 2011] Smalley, J.; Byrne, D.; Birss, A.; Wojtowicz, H.; Sroka, A.; Potempa, J.; Olczak, T. HmuY haemophore and gingipain proteases constitute a unique syntrophic system of haem acquisition by Porphyromonas gingivalis (2011), PLoS ONE, 6, e17182.
[Veillard 2013] Veillard, F.; Sztukowska, M.; Mizgalska, D.; Ksiazek, M.; Houston, J.; Potempa, B.; Enghild, J.J.; Thogersen, I.B.; Gomis-Rueth, F.X.; Nguyen, K.A.; Potempa, J. Inhibition of gingipains by their profragments as the mechanism protecting Porphyromonas gingivalis against premature activation of secreted proteases (2013), Biochim. Biophys. Acta, 1830, 4218-4228.
[Ruggiero 2013] Ruggiero, S.; Cosgarea, R.; Potempa, J.; Potempa, B.; Eick, S.; Chiquet, M. Cleavage of extracellular matrix in periodontitis: gingipains differentially affect cell adhesion activities of fibronectin and tenascin-C (2013), Biochim. Biophys. Acta, 1832, 517-526.
[Taniguchi 2014] Taniguchi, M.; Matsuhashi, Y.; Abe, T.K.; Ishiyama, Y.; Saitoh, E.; Kato, T.; Ochiai, A.; Tanaka, T. Contribution of cationic amino acids toward the inhibition of Arg-specific cysteine proteinase (Arg-gingipain) by the antimicrobial dodecapeptide, CL(14-25), from rice protein (2014), Biopolymers, 102, 379-389.
[Taiyoji 2013] Taiyoji, M.; Yamanaka, T.; Tsuno, T.; Ohtsubo, S. Potential value of a rice protein extract, containing proteinaceous inhibitors against cysteine proteinases from Porphyromonas gingivalis, for managing periodontal diseases (2013), Biosci. Biotechnol. Biochem., 77, 80-86.
[Jayaprakash 2014] Jayaprakash, K.; Khalaf, H.; Bengtsson, T. Gingipains from Porphyromonas gingivalis play a significant role in induction and regulation of CXCL8 in THP-1 cells (2014), BMC Microbiol., 14, 193.
[Kataoka 2014] Kataoka, S.; Baba, A.; Suda, Y.; Takii, R.; Hashimoto, M.; Kawakubo, T.; Asao, T.; Kadowaki, T.; Yamamoto, K. A novel, potent dual inhibitor of Arg-gingipains and Lys-gingipain as a promising agent for periodontal disease therapy (2014), FASEB J., 28, 3564-3578.
[Chen 2013] Chen, Y.Y.; Seers, C.A.; Slakeski, N.; Moore, C.; Zhang, L.; Reynolds, E.C. Reversible redox regulation of specificity of Arg-gingipain B in Porphyromonas gingivalis (2013), FEBS Lett., 587, 1275-1280.
[van der Post 2013] van der Post, S.; Subramani, D.B.; Baeckstroem, M.; Johansson, M.E.; Vester-Christensen, M.B.; Mandel, U.; Bennett, E.P.; Clausen, H.; Dahlen, G.; Sroka, A.; Potempa, J.; Hansson, G.C. Site-specific O-glycosylation on the MUC2 mucin protein inhibits cleavage by the Porphyromonas gingivalis secreted cysteine protease (RgpB) (2013), J. Biol. Chem., 288, 14636-14646.
[Nakayama 2015] Nakayama, M.; Inoue, T.; Naito, M.; Nakayama, K.; Ohara, N. Attenuation of the phosphatidylinositol 3-kinase/Akt signaling pathway by Porphyromonas gingivalis gingipains RgpA, RgpB, and Kgp (2015), J. Biol. Chem., 290, 5190-5202.
[Froehlich 2013] Froehlich, E.; Kantyka, T.; Plaza, K.; Schmidt, K.H.; Pfister, W.; Potempa, J.; Eick, S. Benzamidine derivatives inhibit the virulence of Porphyromonas gingivalis (2013), Mol. Oral Microbiol., 28, 192-203.
[Haraguchi 2014] Haraguchi, A.; Miura, M.; Fujise, O.; Hamachi, T.; Nishimura, F. Porphyromonas gingivalis gingipain is involved in the detachment and aggregation of Aggregatibacter actinomycetemcomitans biofilm (2014), Mol. Oral Microbiol., 29, 131-143.
[Palm 2015] Palm, E.; Khalaf, H.; Bengtsson, T. Suppression of inflammatory responses of human gingival fibroblasts by gingipains from Porphyromonas gingivalis (2015), Mol. Oral Microbiol., 30, 74-85.
[Cherian 2019] Cherian, C.; Jannet Vennila, J.; Sharan, L. Marine bromophenols as an effective inhibitor of virulent proteins (peptidyl arginine deiminase, gingipain R and hemagglutinin A) in Porphyromas gingivalis (2019), Arch. Oral Biol., 100, 119-128 .
[Pourhajibagher 2017] Pourhajibagher, M.; Bahador, A. In silico identification of a therapeutic target for photo-activated disinfection with indocyanine green Modeling and virtual screening analysis of Arg-gingipain from Porphyromonas gingivalis (2017), Photodiagnosis Photodyn. Ther., 18, 149-154 .